thiamine pyrophosphate biosynthesis IV (eukaryotes)

Organisms with evidence: Arabidopsis thaliana
Source: PlantCyc 17.0

Identifier: PWY-6908
Pathway class: Thiamine Diphosphate Biosynthesis
Part of: superpathway of thiamine pyrophosphate biosynthesis III (eukaryotes)
Linked pathways: 4-methyl-5-(2-phosphooxyethyl)thiazole -> thiazole component of thiamine pyrophosphate biosynthesis III; 4-amino-2-methyl-5-(diphosphooxymethyl)pyrimidine -> 4-amino-2-methyl-5-diphosphomethylpyrimidine biosynthesis I
Expected taxonomic range: Fungi; Alveolata; Viridiplantae
References: PMID 16666289, 1761179, 15326535, 19888457, 17611796

Summary:
General Background Thiamine diphosphate, also known as vitamin B1, is known to play a fundamental role in energy metabolism. It is an essential cofactor for a variety of enzymes such as transketolase, pyruvate dehydrogenase, pyruvate decarboxylase, and α-ketoglutarate dehydrogenase [PMID 15326535]. Its discovery followed from the original early research on the anti-beriberi factor found in rice bran. Beriberi, a neurological disease, was particularly prevalent in Asia, where the refining of rice resulted in the removal of the thiamine-containing husk. Thiamine is synthesized de novo by microorganisms, plants and some lower eukaryotes (e.g. Plasmodium), but not by higher eukaryotes, which must obtain it through their diet. About This Pathway Thiamine biosynthesis is composed of the separate formation of the pyrimidine and thiazole moieties, which are subsequently coupled to form thiamine phosphate (see thiamine diphosphate biosynthesis II (Bacillus)). This pathway describes the last part of the thiamine biosynthesis pathway in Staphylococcus aureus - the coupling of the two moieties of thiamine, the thiazole and the pyrimidine, forming thiamine phosphate, and its phosphorylation to the biologically active form, thiamine diphosphate. While most bacteria achieve this phosphorylation in a single step, catalyzed by thiamine monophosphate kinase (thiL) (see thiamine diphosphate biosynthesis II (Bacillus)), eukaryotes lack that enzyme and instead utilize a pathway where thiamine phosphate is first dephosphorylated to thiamine, which is then diphosphorylated to thiamine diphosphate (see superpathway of thiamine diphosphate biosynthesis III (eukaryotes)) [PMID 19888457]. The first step in this pathway is catalyzed in Arabidopsis by the TH1 gene product, a multifunctional, chloroplast-localized protein capable of catalyzing several sequential steps in thiamine (vitamin B1) biosynthesis [PMID 17174261, 16666289]. The next step, Thiamine phosphate phosphatase, has been detected in partially purified Arabidopsis extracts, and was associated with a low molecular weight (~10 kD) protein [PMID 16666289]. However, the exact identity of this enzyme is still not known. The last step in the pathway is catalyzed in Arabidopsis by two similar cytosolic proteins, TPK1 and TPK2 [PMID 17611796]. The subcellular compartmentalization of thiamine biosynthesis is a subject of on-going investigation. While the Arabidopsis proteins TH1, ThiC, and TH1, which catalyze the early parts of the pathway, all localize to the chloroplasts [PMID 18048325, 18332905, 17174261, 11575719], the downstream TPK1 and TPK2 enzymes are both cytosolic in Arabidopsis [PMID 17611796], suggesting that intermediates in the vitamin B1 biosynthesis pathway may need to be transported out of organelles for TPP synthesis to be completed.

Steps:
1. 4-methyl-5-(2-phosphooxyethyl)thiazole + 4-amino-2-methyl-5-(diphosphooxymethyl)pyrimidine + H+ => thiamine phosphate + pyrophosphate (EC 2.5.1.3; THI-P-SYN-RXN)
   enzyme: thiamin monophosphate pyrophosphorylase [Arabidopsis thaliana], encoded by TH1 (AT1G22940); located in chloroplast; evidence: PMID 17174261, 15326535, 9700068, 10382260, 16826377, 16666289, 17696876. Note: The TH1 gene encodes a multifunctional, chloroplast-localized protein capable of catalyzing several sequential steps in thiamine (vitamin B1) biosynthesis. First, it leads to the production of 4-amino-2-methyl-5-(diphosphooxymethyl)pyrimidine (HMP-PP) the pyrimidine heterocyclic subunit of thiamine. Then it catalyzes the condensation of HMP-PP and 4-methyl-5-(2-phosphooxyethyl)thiazole (HET-P) to form thiamine phosphate (TMP) [PMID 17174261, 16666289]. TH1 can also phosphorylate 4-amino-2-methyl-5-pyrimidinemethanol (HMP), to generate HMP-P, but the biological relevance of this reaction remains unknown because the THIC enzyme can produce HMP-P directly from the 5-amino-1-(5-phospho-β-D-ribosyl)imidazole (AIR) precursor. th1 mutants are thiamine auxotrophs that remain incapable of producing TMP even when supplied with exogenous HMP-PP or HET-P [PMID 16666289, 17174261]. Because vitamin B1 is a required cofactor for many enzymes involved in primary metabolism, TH1, a single copy enzyme, is essential for viability. TH1 in Arabidopsis and other plants differs from related biosynthetic enzymes in E.coli and yeast. Three different proteins provide the comparable kinase (PdxK, ThiD) and pyrophosphorylase (ThiE) activities in E.coli (rev. in ). Meanwhile, S. cerevisiae has a bifunctional enzyme, but, instead of combining an N-terminal HMP-P kinase and with a C-terminal TMPPase activity like TH1, the yeast enzyme (Thi6) brings together an N-terminal TMPPase activity with a C-terminal HET kinase activity (rev in ). TMPPase activity was first associated with a ~100 kD peak isolated purified from Arabidopsis extracts using gel filtration, but the predicted molecular weight of the TH1 monomer is ~56 kD. Studies on the Zea mays homolog thi3 suggest that it may exist as a dimer. Further experiments will be needed to determine whether TH1 is enzymatically active as a monomer or part of a complex.
   enzyme: 4-amino-2-methyl-5-hydroxymethylpyridine phosphate kinase [Zea mays], encoded by Zm00001d041829; evidence: PMID 17696876
2. thiamine phosphate + H2O => thiamine + phosphate (EC 3.1.3.100; RXNQT-4191)
   enzyme: thiamine monophosphate phosphatase [Arabidopsis thaliana], encoded by AT4G29530. Note: TMP phosphatase activity has been detected in partially purified Arabidopsis extracts. Gel filtration fractionation indicates that the protein associated with this activity has a low molecular weight (~10 kD) [PMID 16666289].
3. thiamine + ATP => H+ + thiamine pyrophosphate + AMP (EC 2.7.6.2; THIAMIN-PYROPHOSPHOKINASE-RXN)
   enzyme: thiamin pyrophosphokinase [Arabidopsis thaliana], encoded by TPK1 (AT1G02880); located in cytosol. Note: TPK1 is a cytosolic protein capable converting thiamine to TPP, the active form of vitamin B1 [PMID 17611796]. A close homolog, TPK2 (see thiamine pyrophosphokinase 2), performs a redundant function in Arabidopsis. Knocking out either one of these enzymes individually does not affect plant growth and development. But, plants that lack both TPK1 and TPK2 are thiamin auxotrophs that have a seedling lethal phenotype on unsupplemented media [PMID 17611796]. TPK1 and TPK2 are both active in the pH range of 6-8, with optimal activity at pH 7. TPK1 (45 ° C) has a higher optimal temperature than TPK2 (37 ° C), and TPK1 can also withstand higher temperatures than TPK2, which completely loses activity by 50 ° C. TPK1 (Km = 0.96 μm) has a slightly higher affinity for free thiamine than TPK2 (Km = 1.28 μm), but a slightly lower Vmax (8.4 vs. 9.6 pmol/sec). Neither enzyme has thiamine kinase activity, since they do not form thiamine phosphate in the presence of thiamine. They also do not phosphorylate TMP confirming that thiamine is their preferred substrate and that they add a diphosphate to it [PMID 17611796]. TPK1 and TPK2 show relatively similar mRNA expression patterns, with the highest level of expression in leaves. But, TPK1 is expressed at a notably higher level than TPK2 in the roots [PMID 17611796].
   enzyme: thiamin pyrophosphokinase [Arabidopsis thaliana], encoded by TPK2 (AT2G44750); located in cytosol. Note: TPK2 is a cytosolic protein capable converting thiamine to TPP, the active form of vitamin B1 [PMID 17611796]. A close homolog, TPK1 (see thiamine pyrophosphokinase 1), performs a redundant function in Arabidopsis. Knocking out either one of these enzymes individually does not affect plant growth and development. But, plants that lack both TPK1 and TPK2 are thiamin auxotrophs that have a seedling lethal phenotype on unsupplemented media [PMID 17611796]. TPK1 and TPK2 are both active in the pH range of 6-8, with optimal activity at pH 7. TPK1 (45 ° C) has a higher optimal temperature than TPK2 (37 ° C), and TPK1 can also withstand higher temperatures than TPK2, which completely loses activity by 50 ° C. TPK1 (Km = 0.96 μm) has a slightly higher affinity for free thiamine than TPK2 (Km = 1.28 μm), but a slightly lower Vmax (8.4 vs. 9.6 pmol/sec). Neither enzyme has thiamine kinase activity, since they do not form thiamine phosphate in the presence of thiamine. They also do not phosphorylate TMP confirming that thiamine is their preferred substrate and that they add a diphosphate to it [PMID 17611796]. TPK1 and TPK2 show relatively similar mRNA expression patterns, with the highest level of expression in leaves. But, TPK1 is expressed at a notably higher level than TPK2 in the roots [PMID 17611796].

Genes (5): TH1, Zm00001d041829, AT4G29530, TPK1, TPK2
